Caption: Growth factor-stimulated cells often display increased ability to take up nutrients. Receptor tyrosine kinase (RTK) signalling is a typical downstream mediator of growth factor stimulation. Most growth factors that regulate metabolism bind to cognate RTKs, and result in the auto-phosphorylation of the receptor to initiate a series of kinase-mediated signalling events. Members of the phosphoinositide 3-kinase (PI3K) family are major targets of RTKs. Upon interaction with the auto-phosphorylated form of RTK, PI3K gets activated and converts the plasma membrane lipid phosphatidylinositol-4,5-bisphosphate (PtdIns(4,5)P2) to phosphatidylinositol-3,4,5-trisphosphate (PtdIns(3,4,5)P3). Local enrichment of PtdIns(3,4,5)P3 serves as the subsequent signalling cue to bring together kinases including phosphoinositide-dependent kinase 1 (PDK1) and AKT (also known as protein kinase B, PKB). PDK1 can phosphorylate the regulatory loop of AKT and promote AKT activation. AKT is a serine/threonine kinase, for which a variety of downstream targets have been identified, including glucose uptake through glucose transporter 1(GLUT1) and induction of glycolysis by activation of hexokinase (HK), which converts glucose to glucose 6-phosphate (G6P) (see ). Together, activation of AKT targets supports an anabolic growth phenotype,. This process is under tight control as PtdIns(3,4,5)P3 can be dephosphorylated and converted back to PtdIns(4,5)P2 through the lipid phosphatase activity of phosphatase and tensin homolog deleted on chromosome 10 (PTEN). This negative regulatory mechanism, among others, dampens the PI3K–AKT pathway activity and ensures that normal cells can only commit themselves to proliferation when persistent growth factor signalling is present.
Paper: Metabolic regulation of cell growth and proliferation. Jiajun Zhu, et al. Nat Rev Mol Cell Biol. ;20(7):436-450. PMC6592760, F7
Pathway figure: Metabolic regulation of cell growth and proliferation
